Data on one enzyme class from the literature (BRENDA) (part 2 of 5)
Reaction: release of a C-terminal amino acid with broad specificity

Bai, Y.; Hayashi, R.; Hata, T. Kinetic studies of carboxypeptidase Y. II. Effects of substrate and product analogs on peptidase and esterase activities (1975), J. Biochem., 77, 81-88.
Organisms: Saccharomyces cerevisiae
Inhibitors (-): D-Amino acids (less inhibitory than the L-enantiomers, non-competitive or mixed-type); NH2-blocked amino acids; trans-cinnamate

Hayashi, R.; Bai, Y.; Hata, T. Inhibition of carboxypeptidase Y by chloromethyl ketone derivatives of benzyloxycarbonyl-L-phenylalanine (1974), J. Biochem., 76, 1355-1357.
Organisms: Saccharomyces cerevisiae
Inhibitors (-): benzyloxycarbonyl-L-phenylalanine chloromethyl ketone (irreversible inhibition of peptidase and esterase activity, inhibition is retarded by the competitive inhibitors benzyloxycarbonyl-D-phenylalanine-D-leucine and trans-cinnamate)

Barth, R.; Wolf, D.H.; Holzer, H. Studies on the carboxypeptidase Y-inhibitor complex of yeast (1978), Biochim. Biophys. Acta, 527, 63-69.
Organisms: Saccharomyces cerevisiae
Substrates and products: Benzyloxycarbonyl-Gly-Phe + H2O -> Benzyloxycarbonyl-Gly + Phe; benzyloxycarbonyl-Leu-Leu + H2O -> benzyloxycarbonyl-Leu + Leu; benzyloxycarbonyl-Leu-Phe + H2O -> benzyloxycarbonyl-Leu + Phe; benzyloxycarbonyl-Phe-Leu + H2O -> benzyloxycarbonyl-Phe + Leu
Inhibitors (-): studies on the carboxypeptidase Y-inhibitor complex of yeast
Variants: L267D/L272A (kcat/Km of mutant enzyme in% of the of the wild-type value: 1.2% for furylacryloyl-Ala-Leu, 13% for furylacryloyl-Ala-Glu, 423% for furylacryloyl-Ala-Lys, 70% for furylacryloyl-Ala-Arg); L272D (kcat/Km of mutant enzyme in% of the of the wild-type value: 10.4% for furylacryloyl-Ala-Leu, 67% for furylacryloyl-Ala-Glu, 61.9% for furylacryloyl-Ala-Lys, 26% for furylacryloyl-Ala-Arg); L272E (kcat/Km of mutant enzyme in% of the of the wild-type value: 4% for furylacryloyl-Ala-Leu, 30% for furylacryloyl-Ala-Glu, 257% for furylacryloyl-Ala-Lys, 70% for furylacryloyl-Ala-Arg); L272Q (kcat/Km of mutant enzyme in% of the of the wild-type value: 3.3% for furylacryloyl-Ala-Leu, 70% for furylacryloyl-Ala-Glu, 87% for furylacryloyl-Ala-Lys, 32% for furylacryloyl-Ala-Arg); L272R/M398F (kcat/Km of mutant enzyme in% of the of the wild-type value: 6.3% for furylacryloyl-Ala-Leu, 176% for furylacryloyl-Ala-Glu, 0.3% for furylacryloyl-Ala-Lys, 0.2% for furylacryloyl-Ala-Arg); L272R/T60F (kcat/Km of mutant enzyme in% of the of the wild-type value: 60% for furylacryloyl-Ala-Leu, 172% for furylacryloyl-Ala-Glu, 2.8% for furylacryloyl-Ala-Lys, 2.1% for furylacryloyl-Ala-Arg); S297D (kcat/Km of mutant enzyme in% of the of the wild-type value: 39.6% for furylacryloyl-Ala-Leu, 72% for furylacryloyl-Ala-Glu, 73% for furylacryloyl-Ala-Lys, 25% for furylacryloyl-Ala-Arg); S297E (kcat/Km of mutant enzyme in% of the of the wild-type value: 27% for furylacryloyl-Ala-Leu, 63% for furylacryloyl-Ala-Glu, 58% for furylacryloyl-Ala-Lys, 24% for furylacryloyl-Ala-Arg); S297Q (kcat/Km of mutant enzyme in% of the of the wild-type value: 25% for furylacryloyl-Ala-Leu, 80% for furylacryloyl-Ala-Glu, 41% for furylacryloyl-Ala-Lys, 19.3% for furylacryloyl-Ala-Arg); T60F/L267D/L272A (kcat/Km of mutant enzyme in% of the of the wildtype value: 6% for furylacryloyl-Ala-Leu, 80% for furylacryloyl-Ala-Glu, 789% for furylacryloyl-Ala-Lys, 280% for furylacryloyl-Ala-Arg)

Jones, C.G.; Lycett, G.W.; Tucker, G.A. Protease inhibitor studies and cloning of a serine carboxypeptidase cDNA from germinating seeds of pea (Pisum sativum L.) (1996), Eur. J. Biochem., 235, 574-578.
Organisms: Pisum sativum
Source tissue: cotyledon

Christensen, U. Kinetic characterization of carboxypeptidase-Y-catalyzed peptide semisynthesis prediction of yields (1994), Amino Acids, 6, 177-187.
Organisms: Saccharomyces cerevisiae
KM: kinetic characterization of peptide semisynthesis
kcat: kinetic characterization of peptide semisynthesis

Johansen, J.T.; Breddam, K.; Ottesen, M. Isolation of carboxypeptidase Y by affinity chromatography (1976), Carlsberg Res. Commun., 41, 1-14.
Organisms: Saccharomyces cerevisiae
Inhibitors (-): 4-Aminobenzylsuccinic acid

Breddam, K. Serine carboxypeptidases. A review (1986), Carlsberg Res. Commun., 51, 83-128.
Organisms: Citrus sp., Homo sapiens, Triticum aestivum, Saccharomyces cerevisiae
Substrates and products: benzoyl-Ala benzyl ester + H2O -> ? [Saccharomyces cerevisiae]; benzoyl-Ala-OGly + H2O -> ? [Saccharomyces cerevisiae]; benzoyl-Ala-OMe + H2O -> ? [Saccharomyces cerevisiae]; benzoyl-Gly benzyl ester + H2O -> ? [Saccharomyces cerevisiae]; benzoyl-Gly-OEt + H2O -> ? [Saccharomyces cerevisiae]; benzoyl-Gly-OGly + H2O -> ? [Saccharomyces cerevisiae]; benzoyl-Gly-OMe + H2O -> ? [Saccharomyces cerevisiae]; benzoyl-Gly-OPhe + H2O -> ? [Saccharomyces cerevisiae]; benzoyl-Gly-Phe + H2O -> benzoyl-Gly + Phe [Saccharomyces cerevisiae]; benzoyl-Phe-Gly + H2O -> benzoyl-Phe + Gly [Saccharomyces cerevisiae]; benzoyl-Phe-OGly + H2O -> ? [Saccharomyces cerevisiae]; benzoyl-Phe-OMe + H2O -> ? [Saccharomyces cerevisiae]; benzyloxycarbonyl-Phe-Gly + H2O -> benzyloxycarbonyl-Phe + Gly [Saccharomyces cerevisiae]; benzyloxycarbonyl-Phe-NH2 + H2O -> ? [Saccharomyces cerevisiae]; furylacryloyl-Phe-Ala + H2O -> furylacryloyl-Phe + Ala [Saccharomyces cerevisiae]; furylacryloyl-Phe-Gly + H2O -> ? [Saccharomyces cerevisiae]; furylacryloyl-Phe-Leu + H2O -> furylacryloyl-Phe + Leu [Saccharomyces cerevisiae]; furylacryloyl-Phe-OMe + H2O -> ? [Saccharomyces cerevisiae]; furylacryloyl-Phe-Val + H2O -> furylacryloyl-Phe + Val [Saccharomyces cerevisiae]; catalytic mechanism specificity overview [Homo sapiens, Saccharomyces cerevisiae, Triticum aestivum, Citrus sp.]
KM: 0.021 mM for furylacryloyl-Phe-Leu (pH 6.5) [Saccharomyces cerevisiae]; 0.047 mM for furylacryloyl-Phe-Val (pH 6.5) [Saccharomyces cerevisiae]; 0.05 mM for benzoyl-Gly-OPhe (pH 6.5) [Saccharomyces cerevisiae]; 0.07 mM for benzoyl-Ala benzyl ester (pH 7.5) [Saccharomyces cerevisiae]; 0.14 mM for furylacryloyl-Phe-Ala (pH 6.5) [Saccharomyces cerevisiae]; 0.18 mM for benzoyl-Phe-OMe (pH 7.5) [Saccharomyces cerevisiae]; 0.39 mM for furylacryloyl-Phe-OMe (pH 7.5) [Saccharomyces cerevisiae]; 1.1 mM for benzoyl-Phe-Gly (pH 6.5) [Saccharomyces cerevisiae]; 1.7 mM for benzoyl-Gly benzyl ester (pH 7.5) [Saccharomyces cerevisiae]; 2.4 mM for benzoyl-Phe-OGly (pH 6.5) [Saccharomyces cerevisiae]; 4 mM for benzyloxycarbonyl-Phe-Gly (pH 6.5) [Saccharomyces cerevisiae]; 5.4 mM for furylacryloyl-Phe-Gly (pH 6.5) [Saccharomyces cerevisiae]; 6.3 mM for benzoyl-Ala-OMe (pH 7.5) [Saccharomyces cerevisiae]; 7.7 mM for benzoyl-Gly-Phe (pH 6.5, 25°C) [Saccharomyces cerevisiae]; 10 mM for benzyloxycarbonyl-Phe-NH2 (pH 8.0) [Saccharomyces cerevisiae]; 14 mM for benzoyl-Ala-OGly (pH 6.5) [Saccharomyces cerevisiae]; 21 mM for benzoyl-Gly-OEt (pH 7.5) [Saccharomyces cerevisiae]; 48 mM for benzoyl-Gly-OMe (pH 7.5) [Saccharomyces cerevisiae]; 56 mM for benzoyl-Gly-OGly (pH 6.5) [Saccharomyces cerevisiae]
kcat: 2.5 s-1 for benzoyl-Gly-OEt (pH 7.5) [Saccharomyces cerevisiae]; 2.5 s-1 for benzoyl-Gly-OMe (pH 7.5) [Saccharomyces cerevisiae]; 3.83 s-1 for benzoyl-Gly-Phe (pH 6.5) [Saccharomyces cerevisiae]; 5.33 s-1 for benzyloxycarbonyl-Phe-NH2 (pH 8.0) [Saccharomyces cerevisiae]; 11.5 s-1 for benzoyl-Phe-Gly (pH 6.5) [Saccharomyces cerevisiae]; 18.3 s-1 for benzoyl-Gly benzyl ester (pH 7.5) [Saccharomyces cerevisiae]; 18.3 s-1 for benzoyl-Gly-OPhe (pH 6.5) [Saccharomyces cerevisiae]; 30 s-1 for benzoyl-Gly-OGly (pH 6.5) [Saccharomyces cerevisiae]; 35 s-1 for benzoyl-Phe-OGly (pH 6.5) [Saccharomyces cerevisiae]; 51.7 s-1 for benzoyl-Ala-OMe (pH 7.5) [Saccharomyces cerevisiae]; 58.3 s-1 for benzoyl-Ala-OGly (pH 6.5) [Saccharomyces cerevisiae]; 81.7 s-1 for furylacryloyl-Phe-Leu (pH 6.5) [Saccharomyces cerevisiae]; 96.7 s-1 for furylacryloyl-Phe-Gly (pH 6.5) [Saccharomyces cerevisiae]; 108 s-1 for furylacryloyl-Phe-Val (pH 6.5) [Saccharomyces cerevisiae]; 123 s-1 for benzoyl-Ala benzyl ester (pH 7.5) [Saccharomyces cerevisiae]; 140 s-1 for benzyloxycarbonyl-Phe-Gly (pH 6.5, 25°C) [Saccharomyces cerevisiae]; 152 s-1 for benzoyl-Phe-OMe (pH 7.5) [Saccharomyces cerevisiae]; 162 s-1 for furylacryloyl-Phe-Ala (pH 6.5) [Saccharomyces cerevisiae]; 183 s-1 for furylacryloyl-Phe-OMe (pH 7.5) [Saccharomyces cerevisiae]
Post-translational modification: glycoprotein [Homo sapiens, Saccharomyces cerevisiae, Triticum aestivum, Citrus sp.]
Molecular weight: overview [Homo sapiens, Citrus sp.]

Mima, J.; Jung, G.; Onizuka, T.; Ueno, H.; Hayashi, R. Amphipathic property of free thiol group contributes to an increase in the catalytic efficiency of carboxypeptidase Y (2002), Eur. J. Biochem., 269, 3220-3225.
Organisms: Saccharomyces cerevisiae
Substrates and products: benzoyl-Gly-beta-phenyllactate + H2O -> ?; Benzyloxycarbonyl-Ala-Phe + H2O -> Benzyloxycarbonyl-Ala + Phe; Benzyloxycarbonyl-Gly-Leu + H2O -> Benzyloxycarbonyl-Gly + Leu; Benzyloxycarbonyl-Gly-Phe + H2O -> Benzyloxycarbonyl-Gly + Phe; benzyloxycarbonyl-Phe-Leu + H2O -> benzyloxycarbonyl-Phe + Leu
KM: 0.07 mM for Benzyloxycarbonyl-Phe-Leu (pH 6.5, 25°C, mutant enzyme C341F); 0.16 mM for Benzyloxycarbonyl-Phe-Leu (pH 6.5, 25°C, mutant enzyme C341V); 0.19 mM for Benzyloxycarbonyl-Phe-Leu (pH 6.5, 25°C, wild-type enzyme); 0.26 mM for Benzyloxycarbonyl-Phe-Leu (pH 6.5, 25°C, mutant enzyme C341G); 0.32 mM for Benzyloxycarbonyl-Phe-Leu (pH 6.5, 25°C, mutant enzyme C341S); 0.41 mM for Benzyloxycarbonyl-Gly-Phe (pH 6.5, 25°C, wild-type enzyme); 0.45 mM for Benzyloxycarbonyl-Gly-Phe (pH 6.5, 25°C, mutant enzyme C341V); 0.57 mM for Benzyloxycarbonyl-Ala-Phe (pH 6.5, 25°C, mutant enzyme C341G); 0.83 mM for Benzyloxycarbonyl-Gly-Leu (pH 6.5, 25°C, wild-type enzyme); 0.89 mM for Benzyloxycarbonyl-Gly-Leu (pH 6.5, 25°C, mutant enzyme C341V); 0.98 mM for Benzyloxycarbonyl-Ala-Phe (pH 6.5, 25°C, mutant enzyme C341F); 1.1 mM for Benzyloxycarbonyl-Ala-Phe (pH 6.5, 25°C, wild-type enzyme anf mutant enzyme C341V); 3 mM for Benzyloxycarbonyl-Phe-Leu (pH 6.5, 25°C, mutant enzyme C341D); 3.2 mM for Benzyloxycarbonyl-Gly-Leu (pH 6.5, 25°C, mutant enzyme C341G); 3.7 mM for Benzyloxycarbonyl-Gly-Phe (pH 6.5, 25°C, mutant enzyme C341G); 4.2 mM for Benzyloxycarbonyl-Ala-Phe (pH 6.5, 25°C, mutant enzyme C341S); 5.2 mM for Benzyloxycarbonyl-Gly-Leu (pH 6.5, 25°C, mutant enzyme C341S); 6.7 mM for Benzyloxycarbonyl-Gly-Phe (pH 6.5, 25°C, mutant enzyme C341S); 8.4 mM for Benzyloxycarbonyl-Gly-Leu (pH 6.5, 25°C, mutant enzyme C341F); 9.1 mM for Benzyloxycarbonyl-Gly-Leu (pH 6.5, 25°C, mutant enzyme C341D); 19 mM for Benzyloxycarbonyl-Gly-Phe (pH 6.5, 25°C, mutant enzyme C341F)
kcat: 0.16 s-1 for Benzyloxycarbonyl-Gly-Phe (pH 6.5, 25°C, mutant enzyme C341V); 0.467 s-1 for Benzyloxycarbonyl-Gly-Leu (pH 6.5, 25°C, mutant enzyme C341V); 0.96 s-1 for Benzyloxycarbonyl-Gly-Phe (pH 6.5, 25°C, wild-type enzyme); 1.1 s-1 for Benzyloxycarbonyl-Gly-Phe (pH 6.5, 25°C, mutant enzyme C341G); 1.2 s-1 for Benzyloxycarbonyl-Phe-Leu (pH 6.5, 25°C, mutant enzyme C341F); 1.4 s-1 for Benzyloxycarbonyl-Gly-Leu (pH 6.5, 25°C, mutant enzyme C341D); 1.9 s-1 for Benzyloxycarbonyl-Gly-Leu (pH 6.5, 25°C, mutant enzyme C341S); 2.1 s-1 for Benzyloxycarbonyl-Phe-Leu (pH 6.5, 25°C, mutant enzyme C341D); 2.2 s-1 for Benzyloxycarbonyl-Ala-Phe (pH 6.5, 25°C, mutant enzyme C341F); 2.3 s-1 for Benzyloxycarbonyl-Gly-Leu (pH 6.5, 25°C, mutant enzyme C341F); 2.4 s-1 for Benzyloxycarbonyl-Gly-Phe (pH 6.5, 25°C, mutant enzyme C341S); 3.2 s-1 for Benzyloxycarbonyl-Gly-Leu (pH 6.5, 25°C, wild-type enzyme); 4.6 s-1 for Benzyloxycarbonyl-Phe-Leu (pH 6.5, 25°C, mutant enzyme C341V); 5.5 s-1 for Benzyloxycarbonyl-Gly-Phe (pH 6.5, 25°C, mutant enzyme C341F); 7 s-1 for Benzyloxycarbonyl-Gly-Leu (pH 6.5, 25°C, mutant enzyme C341G); 8 s-1 for Benzyloxycarbonyl-Ala-Phe (pH 6.5, 25°C, mutant enzyme C341V); 15 s-1 for Benzyloxycarbonyl-Phe-Leu (pH 6.5, 25°C, mutant enzyme C341G); 18 s-1 for Benzyloxycarbonyl-Phe-Leu (pH 6.5, 25°C, mutant enzyme C341S); 92 s-1 for Benzyloxycarbonyl-Phe-Leu (pH 6.5, 25°C, wild-type enzyme); 93 s-1 for Benzyloxycarbonyl-Ala-Phe (pH 6.5, 25°C, mutant enzyme C341S); 95 s-1 for Benzyloxycarbonyl-Ala-Phe (pH 6.5, 25°C, mutant enzyme C341G); 150 s-1 for Benzyloxycarbonyl-Ala-Phe (pH 6.5, 25°C, wild-type enzyme)
Variants: C341F (reduced ratio of turnover number to Km-value for the mutant enzyme compared to wild-type enzyme with the substrates benzyloxycarbonyl-Gly-Leu, benzyloxycarbonyl-Phe-Leu, benzyloxycarbonyl-Gly-Phe and benzyloxycarbonyl-Ala-Phe); C341G (reduced ratio of turnover number to Km-value for the mutant enzyme compared to wild-type enzyme with the substrates benzyloxycarbonyl-Gly-Leu, benzyloxycarbonyl-Phe-Leu and benzyloxycarbonyl-Gly-Phe, somewhat increased ratio with benzyloxycarbonyl-Ala-Phe); C341S (reduced ratio of turnover number to Km-value for the mutant enzyme compared to wild-type enzyme with the substrates benzyloxycarbonyl-Gly-Leu, benzyloxycarbonyl-Phe-Leu, benzyloxycarbonyl-Gly-Phe and benzyloxycarbonyl-Ala-Phe); C341V (reduced ratio of turnover number to Km-value for the mutant enzyme compared to wild-type enzyme with the substrates benzyloxycarbonyl-Gly-Leu, benzyloxycarbonyl-Phe-Leu, benzyloxycarbonyl-Gly-Phe and benzyloxycarbonyl-Ala-Phe)
Purification: wild-type and mutant enzymes

Jung, G.; Ueno, H.; Hayashi, R. Carboxypeptidase Y: structural basis for protein sorting and catalytic triad (1999), J. Biochem., 126, 1-6.
Organisms: Saccharomyces cerevisiae
Natural substrates and products: the enzyme is involved in the C-terminal processing of peptides and proteins
Inhibitors (-): Ag+; benzyloxycarbonyl-L-phenylalanine chloromethyl ketone; Cu+; diisopropyl fluorophosphate; Hg2+; PMSF
Localisation: vacuole (the enzyme is synthesized on ribosomes and sorted into vacuoles. The vacuolar localization signal Gln24-Arg-Pro-Leu27 is loacetd near the NH2-terminus of the propeptide)
Post-translational modification: glycoprotein (the enzyme is synthesized as a prepro-form that travels through the endoplasmic reticulum and Golgi to its final destination in vacuoles. Various post-translational events have been identified, e.g. carbohydrate modification and cleavage of the presegments. Core glycosylation occurs to a 67000 Da form called p1-CPY. Oligosaccharide modification is completed to give p2-CPY, 69000 Da, in which 2 N-acetyl-glucosamines and 8-14 mannoses, including a 1 mannosyl-phosphate group are attached); proteolytic modification (the gene for carboxypeptidase Y, PRC1, encodes an inactive pre-pro-enzyme with a 20 residue signal peptide, a 91 residue propeptide and a 421 residue mature region. When the newly synthesized carboxypeptidase Y is translocated to the endoplasmic reticulum membrane, the signal peptide is removed by a signal peptidase. In the lumen of the endoplasmic reticulum, the processed protein undergoes folding. Maturation proceeds in the vacuoles where the pro segment of pro-CPY is cleaved by several vacuolar hydrolases, including proteinase A and proteinase B and aminopeptidase. Proteinase A is considered to be the first step in the activation cascade of proCPY in which the protein is cleaved leaving the C-terminal 35 amino acid residue portion of the pro-segment attached to the mature CPY. Subsequently proteinase B is involved in further processing to leave 5 residues attached to the mature CPY. The reamaining 5 residues are finally removed by aminopeptidase)
Variants: N87I (mutant enzyme with reduced transport rate and reduced enzymatic activity, 30%)

Hahm, M.S.; Chung, B.H. Refolding and purification of yeast carboxypeptidase Y expressed as inclusion bodies in Escherichia coli (2001), Protein Expr. Purif., 22, 101-107.
Organisms: Saccharomyces cerevisiae
Substrates and products: N-(2-furanacryloyl)-Phe-Phe + H2O -> N-(2-furanacryloyl)-Phe + Phe
Localisation: inclusion body (recombinant enzyme expressed in Escherichia coli)
Post-translational modification: glycoprotein (the native enzyme is a glycoprotein whereas the recombinant enzyme produced from Escherichia coli is not glycosylated. The glycosylation does not greatly affect the enzymatic activity. Glycosylation is required for efficient intracellular transport of the enzyme but not for vacuolar sorting, in vivo stability or activity)
Subunits: x * 61000, SDS-PAGE; x * 47000, recombinant enzyme, SDS-PAGE
Molecular weight: 47000 Da (x * 47000, recombinant enzyme, SDS-PAGE); 61000 Da (x * 61000, SDS-PAGE)
Cloning: expression in Escherichia coli. The native enzyme is a glycoprotein whereas the recombinant enzyme produced from Escherichia coli is not glycosylated
Purification: development of a novel method that can produce active yeast enzyme from inactive inclusion bodies expressed in escherichia coli
Renaturation: the denatured His-tagged carboxypeptidase propeptide is refolded by dilution 1:60 into the renaturation buffer, 50 mM Tris-HCl containing 0.5 M NaCl and 3 mM EDTA, pH 8.0. The denatured carboxypeptidase is refolded by dilution 1:60 into the reanturation buffer containing containing His-tagged carboxypeptidase propeptide at various concentrations. Increasing the molar ratio of His-tagged carboxypeptidase propeptide to carboxypeptidase results in an increase in the carboxypeptidase refolding yield, indicating that the His-tagged carboxypeptidase propeptide plays a chaperone-like role in in vitro folding of the carboxypeptidase. When refolding is carried out in the presence of 10 molar equivalent His-tagged carboxypeptidase propeptide the specific activity, N-(2-furanacryloyl)-Phe-Phe hydrolysis activity per mg of protein, is 63% of that of the native enzyme

Kato, M.; Sato, Y.; Shirai, K.; Hayashi, R.; Balny, C.; Lange, R. The propeptide in the precursor form of carboxypeptidase Y ensures cooperative unfolding and the carbohydrate moiety exerts a protective effect against heat and pressure (2003), Eur. J. Biochem., 270, 4587-4593.
Organisms: Saccharomyces cerevisiae
Post-translational modification: glycoprotein
Stability: the carboxypeptidase Y is composed of two structural domains which unfold independently, procarboxypeptidase Y behaves as a single domain, thus ensuring cooperative unfolding. The carbohydrate moiety has a slightly protective role in heat-induced unfolding and highly protective role in pressure-induced unfolding

Sorensen, S.B.; Breddam, K. The specificity of carboxypeptidase Y may be altered by changing the hydrophobicity of the S'1 binding pocket (1997), Protein Sci., 6, 2227-2232.
Organisms: Saccharomyces cerevisiae
Substrates and products: furylacryloyl-Ala-Arg + H2O -> furylacryloyl-Ala + Arg; furylacryloyl-Ala-Glu + H2O -> furylacryloyl-Ala + Glu; furylacryloyl-Ala-Leu + H2O -> furylacryloyl-Ala + Leu; furylacryloyl-Ala-Lys + H2O -> furylacryloyl-Ala + Lys; furylacryloyl-Phe-Ala + H2O -> furylacryloyl-Phe + Ala; furylacryloyl-Phe-Leu + H2O -> furylacryloyl-Phe + Leu; furylacryloyl-Phe-Val + H2O -> furylacryloyl-Phe + Val
Source tissue: commercial preparation (from Peptech, Hilleroed, Denmark)
Variants: L267A (kcat/Km of mutant enzyme in% of the of the wild-type value: 18.7% for furylacryloyl-Ala-Leu, 71.7% for furylacryloyl-Ala-Glu, 113% for furylacryloyl-Ala-Lys, 130% for furylacryloyl-Ala-Arg,10.8% for furylacryloyl-Phe-Ala, 18.5% for furylacryloyl-Phe-Val and 31.3% for furylacryloyl-Phe-Leu); L267D (mutation greatly reduces the activity towards hydrophobic P1' residues and increases the activity for the hydrolysis of substrates with Lys or Arg in P1'); L267D/L272A; L267D/L272D (mutant enzyme with a preference for substrates with C-terminal basic amino acid residues); L267E (mutation greatly reduces the activity towards hydrophobic P1' residues and increases the activity for the hydrolysis of substrates with Lys or Arg in P1'); L267F (kcat/Km of mutant enzyme in% of the of the wild-type value: 88.5% for furylacryloyl-Ala-Leu, 65.2% for furylacryloyl-Ala-Glu, 44% for furylacryloyl-Ala-Lys, 53% for furylacryloyl-Ala-Arg, 34.2% for furylacryloyl-Phe-Ala, 57.8% for furylacryloyl-Phe-Val and 82.6% for furylacryloyl-Phe-Leu); L267K (mutation does not increase the rather low activity towards substrates with Glu in the P1' position but greatly reduces the activity towards substrates with C-terminal Lys or Arg due to electrostatic repulsion); L267Q (kcat/Km of mutant enzyme in% of the of the wild-type value: 17% for furylacryloyl-Ala-Leu, 48% for furylacryloyl-Ala-Glu, 157% for furylacryloyl-Ala-Lys, 63% for furylacryloyl-Ala-Arg); L267R (mutation does not increase the rather low activity towards substrates with Glu in the P1' position but greatly reduces the activity towards substrates with C-terminal Lys or Arg due to electrostatic repulsion); L272A (kcat/Km of mutant enzyme in% of the of the wild-type value: 8.7% for furylacryloyl-Ala-Leu, 60.9% for furylacryloyl-Ala-Glu, 127% for furylacryloyl-Ala-Lys, 47% for furylacryloyl-Ala-Arg, 78.9% for furylacryloyl-Phe-Ala, 50% for furylacryloyl-Phe-Val and 15.6% for furylacryloyl-Phe-Leu); L272D; L272E; L272F (kcat/Km of mutant enzyme in% of the of the wild-type value: 83% for furylacryloyl-Ala-Leu, 95.7% for furylacryloyl-Ala-Glu, 46% for furylacryloyl-Ala-Lys, 63% for furylacryloyl-Ala-Arg, 113% for furylacryloyl-Phe-Ala, 121% for furylacryloyl-Phe-Val and 83.4% for furylacryloyl-Phe-Leu); L272K (mutation does not increase the rather low activity towards substrates with Glu in the P1' position but greatly reduces the activity towards substrates with C-terminal Lys or Arg due to electrostatic repulsion); L272Q; L272R (mutation does not increase the rather low activity towards substrates with Glu in the P1' position but greatly reduces the activity towards substrates with C-terminal Lys or Arg due to electrostatic repulsion); L272R/M398F; L272R/T60F; S297A (kcat/Km of mutant enzyme in% of the of the wild-type value: 39.7% for furylacryloyl-Ala-Leu, 161% for furylacryloyl-Ala-Glu, 66% for furylacryloyl-Ala-Lys, 80% for furylacryloyl-Ala-Arg, 126% for furylacryloyl-Phe-Ala, 109% for furylacryloyl-Phe-Val and 88.6% for furylacryloyl-Phe-Leu); S297D; S297E; S297F (kcat/Km of mutant enzyme in% of the of the wild-type value: 43.7% for furylacryloyl-Ala-Leu, 71.7% for furylacryloyl-Ala-Glu, 42% for furylacryloyl-Ala-Lys, 6.7% for furylacryloyl-Ala-Arg, 86.8% for furylacryloyl-Phe-Ala, 55% for furylacryloyl-Phe-Val and 60.9% for furylacryloyl-Phe-Leu); S297K (mutation does not increase the rather low activity towards substrates with Glu in the P1' position but greatly reduces the activity towards substrates with C-terminal Lys or Arg due to electrostatic repulsion); S297Q; S297R (mutation does not increase the rather low activity towards substrates with Glu in the P1' position but greatly reduces the activity towards substrates with C-terminal Lys or Arg due to electrostatic repulsion); T60F/L267D/L272A

Nakase, H.; Murata, S.; Ueno, H.; Hayashi, R. Substrate recognition mechanism of carboxypeptidase Y (2001), Biosci. Biotechnol. Biochem., 65, 2465-2471.
Organisms: Saccharomyces cerevisiae
Substrates and products: 9-fluorenylmethoxycarbonyl-Glu-Ala + H2O -> 9-fluorenylmethoxycarbonyl-Glu + Ala; 9-fluorenylmethoxycarbonyl-Glu-Glu-Ala + H2O -> 9-fluorenylmethoxycarbonyl-Glu-Glu + Ala; 9-fluorenylmethoxycarbonyl-Glu-Glu-Glu-Ala + H2O -> 9-fluorenylmethoxycarbonyl-Glu-Glu-Glu + Ala; 9-fluorenylmethoxycarbonyl-Glu-Glu-Glu-Glu-Ala + H2O -> 9-fluorenylmethoxycarbonyl-Glu-Glu-Glu-Glu + Ala; 9-fluorenylmethoxycarbonyl-Glu-Glu-Glu-Glu-Glu-Ala + H2O -> 9-fluorenylmethoxycarbonyl-Glu-Glu-Glu-Glu-Glu + Ala; 9-fluorenylmethoxycarbonyl-Glu-Glu-Glu-Glu-Glu-Glu-Ala + H2O -> 9-fluorenylmethoxycarbonyl-Glu-Glu-Glu-Glu-Glu-Glu + Ala
KM: 0.0001 mM for 9-fluorenylmethoxycarbonyl-Glu-Glu-Glu-Glu-Glu-Ala (pH 5.0); 0.0001 mM for 9-fluorenylmethoxycarbonyl-Glu-Glu-Glu-Glu-Glu-Glu-Ala (pH 5.0); 0.00012 mM for 9-fluorenylmethoxycarbonyl-Glu-Glu-Glu-Glu-Glu-Glu-Ala (pH 6.5); 0.00013 mM for 9-fluorenylmethoxycarbonyl-Glu-Glu-Glu-Glu-Glu-Ala (pH 6.5); 0.00059 mM for 9-fluorenylmethoxycarbonyl-Glu-Glu-Glu-Glu-Ala (pH 5.0); 0.0024 mM for 9-fluorenylmethoxycarbonyl-Glu-Glu-Glu-Ala (pH 5.0); 0.0025 mM for 9-fluorenylmethoxycarbonyl-Glu-Glu-Glu-Glu-Ala (pH 6.5); 0.0082 mM for 9-fluorenylmethoxycarbonyl-Glu-Glu-Ala (pH 5.0); 0.009 mM for 9-fluorenylmethoxycarbonyl-Glu-Glu-Glu-Ala (pH 6.5); 0.024 mM for 9-fluorenylmethoxycarbonyl-Glu-Glu-Ala (pH 5.0); 0.035 mM for 9-fluorenylmethoxycarbonyl-Glu-Glu-Ala (pH 6.5); 0.21 mM for 9-fluorenylmethoxycarbonyl-Glu-Glu-Ala (pH 6.5)
kcat: 2.2 s-1 for 9-fluorenylmethoxycarbonyl-Glu-Glu-Glu-Ala (pH 6.5); 2.3 s-1 for 9-fluorenylmethoxycarbonyl-Glu-Glu-Glu-Glu-Glu-Ala (pH 6.5); 2.3 s-1 for 9-fluorenylmethoxycarbonyl-Glu-Glu-Glu-Glu-Glu-Glu-Ala (pH 6.5); 2.5 s-1 for 9-fluorenylmethoxycarbonyl-Glu-Glu-Glu-Glu-Ala (pH 6.5); 2.7 s-1 for 9-fluorenylmethoxycarbonyl-Glu-Glu-Ala (pH 6.5); 3.5 s-1 for 9-fluorenylmethoxycarbonyl-Glu-Glu-Glu-Glu-Glu-Glu-Ala (pH 5.0); 3.7 s-1 for 9-fluorenylmethoxycarbonyl-Glu-Glu-Glu-Glu-Glu-Ala (pH 5.0); 3.8 s-1 for 9-fluorenylmethoxycarbonyl-Glu-Glu-Glu-Ala (pH 5.0); 3.9 s-1 for 9-fluorenylmethoxycarbonyl-Glu-Glu-Glu-Glu-Ala (pH 5.0); 4.1 s-1 for 9-fluorenylmethoxycarbonyl-Glu-Glu-Ala (pH 5.0); 5.5 s-1 for 9-fluorenylmethoxycarbonyl-Glu-Glu-Ala (pH 6.5); 6.7 s-1 for 9-fluorenylmethoxycarbonyl-Glu-Glu-Ala (pH 5.0)

Dumoulin, M.; Ueno, H.; Hayashi, R.; Balny, C. Contribution of the carbohydrate moiety to conformational stability of the carboxypeptidase Y high pressure study (1999), Eur. J. Biochem., 262, 475-483.
Organisms: Saccharomyces cerevisiae
Post-translational modification: glycoprotein (the carbohydrate moiety has a slightly protective role in heat-induced unfolding and highly protective role the enzyme against pressure induced denaturation)
Stability: pressure-induced denaturation is a process involving at least three transitions. Low pressure, below 150 mPa, induces slight conformational changes characterized by a slight decrease in the center of the spectral mass of intrinsic fluorescence, whereas no changes in 8-anilino-1-naphthalene sulfonic acid binding fluorescence are observed and 80% of the catalytic activity remains. Higher pressure, 150-500 mPa, induce further conformatiinal changes, characterized by a large decrease in the center of the spectral mass of intrinsic fluorescence, a large increase in the 8-anilino-1-naphthalene sulfonic acid binding fluorescence and the loss of all catalytic activity. A further increase in pressure, above 550 mPa induces transition from this first molten globule-like state to a second malten globule-like state. A similar three-transition process is found for unglycosylated carboxypeptidase Y, but the first two transitions clearly occur at lower pressures than those for glycosylated carboxypeptidase Y

Kinsho, T.; Ueno, H.; Hayashi, R.; Hashizume, C.; Kimura, K. Sub-zero temperature inactivation of carboxypeptidase Y under high hydrostatic pressure (2002), Eur. J. Biochem., 269, 4666-4674.
Organisms: Saccharomyces cerevisiae
Thermal stability: when the enzyme is treated at pressures higher than 300 mPa and temperatures lower than -5°C, it undergoes an irreversible inactivation in which nearly 50% of the alpha-helical structure is lost as judged by circular dichroism spectral analysis. When the applied pressure is limited to below 200 mPa, the cold inactivation process appears to be reversible. In the presence of reducing agent, this reversible phenomenon, observed at below 200 mPa, diminishes to give an inactive enzyme; -30-20 °C (30 min, 0.1 mPa, nearly full activity is maintained); 10 °C (400 mPa, 10 min, 50% loss of activity)
Stability: when the enzyme is treated at pressures higher than 300 mPa and temperatures lower than -5°C, it undergoes an irreversible inactivation in which nearly 50% of the alpha-helical structure is lost as judged by circular dichroism spectral analysis. When the applied pressure is limited to below 200 mPa, the cold inactivation process appears to be reversible. In the presence of reducing agent, this reversible phenomenon, observed at below 200 mPa, diminishes to give an inactive enzyme

Mima, J.; Hayashida, M.; Fujii, T.; Hata, Y.; Hayashi, R.; Ueda, M. Crystallization and preliminary X-ray analysis of carboxypeptidase Y inhibitor IC complexed with the cognate proteinase (2004), Acta Crystallogr. Sect. D, 60, 1622-1624.
Organisms: Saccharomyces cerevisiae
Substrates and products: benzoyl-L-tyrosine-p-nitroanilide + H2O -> benzoyl-L-tyrosine + p-nitroaniline
Inhibitors (-): carboxypeptidase Y inhibitor IC
Ki: 0.000021 mM for carboxypeptidase Y inhibitor IC (pH 4.7, hydrolysis of)
Crystal structure: carboxypeptidase Y inhibitor IC complexed with carboxypeptidase Y, hanging-drop vapour-diffusion method

Aikawa, S.I.; Matsuzawa, F.; Satoh, Y.; Kadota, Y.; Doi, H.; Itoh, K. Prediction of the mechanism of action of omuralide (clasto-lactacystin beta-lactone) on human cathepsin A based on a structural model of the yeast proteasome beta5/PRE2-subunit/omuralide complex (2006), Biochim. Biophys. Acta, 1764, 1372-1380.
Organisms: Homo sapiens
Inhibitors (-): omuralide (might inhibit cathepsin A at the S1 subsite in the active-site cleft through direct binding to the active serine residue)

Potokina, E.; Prasad, M.; Malysheva, L.; Roder, M.S.; Graner, A. Expression genetics and haplotype analysis reveal cis regulation of serine carboxypeptidase I (Cxp1), a candidate gene for malting quality in barley (Hordeum vulgare L.) (2006), Funct. Integr. Genomics, 6, 25-35.
Organisms: Hordeum vulgare
Natural substrates and products: cis regulation of serine carboxypeptidase I

Chang, H.J.; Jesch, S.A.; Gaspar, M.L.; Henry, S.A. Role of the unfolded protein response pathway in secretory stress and regulation of INO1 expression in Saccharomyces cerevisiae (2004), Genetics, 168, 1899-1913.
Organisms: Saccharomyces cerevisiae
Natural substrates and products: at semipermissive temperatures, carboxypeptidase Y transit time to the vacuole is slower in Sec- cells containing an ire1DELTA or hac1DELTA mutation than in Sec- cells with an intact unfolded protein response pathway

Mittapalli, O.; Wise, I.L.; Shukle, R.H. Characterization of a serine carboxypeptidase in the salivary glands and fat body of the orange wheat blossom midge, Sitodiplosis mosellana (Diptera: Cecidomyiidae) (2006), Insect Biochem. Mol. Biol., 36, 154-160.
Organisms: Sitodiplosis mosellana
Source tissue: fat body (SmSCP-1 is nearly 2fold in female fat body compared to male fat body); SmSCP-1 is upregulated nearly four-fold in the female midges compared to males. SmSCP-1 mRNA is not detected in the midgut; salivary gland

Ramirez-Zavala, B.; Mercado-Flores, Y.; Hernandez-Rodriguez, C.; Villa-Tanaca, L. Purification and characterization of a serine carboxypeptidase from Kluyveromyces marxianus (2004), Int. J. Food Microbiol., 91, 245-252.
Organisms: Kluyveromyces marxianus
Substrates and products: N-benzoyl-L-tyrosine-p-nitroanilide + H2O -> N-benzoyl-L-Tyr + p-nitroaniline
Inhibitors (-): trans-epoxysuccinyl-L-leucylamido-(4-guanidine)-butane
KM: 0.029 mM for N-benzoyl-L-tyrosine-p-nitroanilide
Molecular weight: 67000 Da (gel filtration)
pH optimum: 8.5
Temperature optimum: 45 °C
pH stability: 6-9 (stable)
Thermal stability: 55 °C (unstable above)

Enzyme: EC 3.4.16.5: carboxypeptidase C.
Bai 1975, Protein: baker's yeast
Hayashi 1974, Protein: baker's yeast
Christensen 1994b, Protein: carboxypeptidase Y
Johansen 1976, Protein: baker's yeast; small differences in amino acid composition and enzymatic properties between the enzyme from Danish yeast and the corresponding enzyme from Fleischmann yeast suggest the existence of more than 1 form of this enzyme
Breddam 1986, Protein: orange [Citrus sp.]; baker's yeast [Saccharomyces cerevisiae]
Breddam 1986, Names used: this enzyme is probably also identical to lysosomal tyrosine carboxypeptidase, formerly EC 3.4.16.3, not a homologue of chymotrypsin or subtilisin, see reference [Homo sapiens, Saccharomyces cerevisiae, Triticum aestivum, Citrus sp.]
Mima 2004, Names used: carboxypeptidase Y; CPY
Aikawa 2006, Names used: cathepsin A
Potokina 2006, Names used: Cxp1; serine carboxypeptidase I
Chang 2004, Names used: carboxypeptidase Y
Mittapalli 2006, Names used: SmSCP-1